MNXR152207: murein L,D-carboxypeptidase (murein5p5p) (periplasm)

Reaction: D-alanyl-D-alanine (MNXM1364010) + peptidoglycan dimer with pentapeptide and tripeptide stems (meso-diaminopimelate containing) (MNXM738662) = peptidoglycan dimer with pentapeptide stems (meso-diaminopimelate containing) (MNXM741012) + H2O (WATER)
Mass and charge balanced.
EC numbers: 3.4.17.13 (muramoyltetrapeptide carboxypeptidase)

The same reaction in each source database:
- ModelSEED rxn08928 (murein L,D-carboxypeptidase (murein5p5p) (periplasm); MLDCP2App; murein L,D-carboxypeptidase (murein5p5p)): H2O + two linked disacharide pentapeptide murein units (uncrosslinked, middle of chain) = Ala-Ala + two linked disacharide pentapeptide and tripeptide murein units (uncrosslinked, middle of chain)
